# LacR regulon

Organism: Lactobacillus rhamnosus GG
Source: RegPrecise 3
Regulator type: Transcription factor
Regulation mode: repressor
Size: 6 genes in 1 operons
Method: comparative genomics reconstruction; positions are relative to the first gene's start codon

Regulated operons:
Operon lacR-lacA-lacB-lacD-lacC-LSEI_0676
  Site: AAGAAACAA-(1)-ATCAAACAA at -48 (score 9)
  lacR (LGG_00668): Lactose utilization transcriptional regulator LacR, DeoR family
  lacA (LGG_00667): Galactose-6-phosphate isomerase, LacA subunit (EC 5.3.1.26)
  lacB (LGG_00666): Galactose-6-phosphate isomerase, LacB subunit (EC 5.3.1.26)
  lacD (LGG_00665): Tagatose 1,6-diphosphate aldolase (EC 4.1.2.40)
  lacC (LGG_00664): Tagatose-6-phosphate kinase (EC 2.7.1.144)
  LSEI_0676 (LGG_00663): Conserved hypothetical protein

Biological process: Lactose utilization
Effector: D-galactose-6-phosphate
Regulator family: DeoR
Regulator locus tag: LGG_00668
Regulog: LacR - Lactobacillaceae
